gdf9 (ZFIN:ZDB-GENE-050221-7)
GO-CAM causal activity model. Organism: Danio rerio.

Annotated activities:
- gdf9 acts causally upstream of or within female sex determination [mutant phenotype: PMID 28203731]